Pou4f2 (MGI:MGI:102524)
Organism: Mus musculus
Type: Gene Ontology causal activity model

Annotated activities:
- Pou4f2 has DNA-binding transcription factor activity [PMID 8166682]
- Pou4f2 has chromatin binding; input Pou4f1; occurs in retina [PMID 18434421]
- Pou4f2 has chromatin binding; input Isl2; occurs in retina [PMID 18434421]
- Pou4f2 has chromatin binding; input Shh; occurs in retina [PMID 18434421]
- Pou4f2 has chromatin binding; input Ebf3 [PMID 20826655]
- Pou4f2 has chromatin binding; input Pou4f2; occurs in retina [PMID 18434421]
- Pou4f2 acts causally upstream of or within axonogenesis (occurs in neural retinal epithelium; occurs in retinal ganglion cell) [PMID 10357904]
- Pou4f2 acts causally upstream of or within retinal ganglion cell axon guidance (occurs in retinal ganglion cell; occurs in diencephalon) [PMID 18434421]
- Pou4f2 acts causally upstream of or within retina development in camera-type eye (results in development of retina) [PMID 8637595, PMID 9630743]
- Pou4f2 acts causally upstream of or within negative regulation of transcription by RNA polymerase II (occurs in retina) [PMID 18367606]
- Pou4f2 acts causally upstream of or within positive regulation of cell differentiation (occurs in retina) [PMID 18367606]
- Pou4f2 acts causally upstream of or within neuromuscular process controlling balance [PMID 11807038]
- Pou4f2 acts causally upstream of or within axon extension (occurs in retinal ganglion cell; occurs in retina) [PMID 11807038]
- Pou4f2 acts causally upstream of or within sensory perception of sound [PMID 11807038]
- Pou4f2 acts causally upstream of or within neuron differentiation (occurs in retina; results in acquisition of features of retinal ganglion cell) [PMID 8637595, PMID 9630743]
- Pou4f2 acts causally upstream of or within axon guidance (occurs in retina) [PMID 11163266]
- Pou4f2 acts causally upstream of or within positive regulation of transcription by RNA polymerase II (input Pou4f1) [PMID 18434421]
- Pou4f2 acts causally upstream of or within retinal ganglion cell axon guidance (occurs in brain; occurs in retinal ganglion cell) [PMID 11807038]
Other statements:
- Pou4f2 (located in nucleus (part of retina; part of retinal ganglion cell)) [PMID 19389377]
- Pou4f2 (located in nucleus (part of retinal ganglion cell; part of retina)) [PMID 18434421]
- Pou4f2 (located in nucleus) [PMID 9735355]
- axonogenesis (occurs in neural retinal epithelium) [PMID 10357904]